Chlorophyll biosynthesis (light-independent) in Diphasiastrum complanatum (Issler's clubmoss) (Lycopodium complanatum)

Class: Porphyrin-containing compound metabolism

Member: Light-independent protochlorophyllide reductase subunit B, gene chlB, UniProt P37848, EC 1.3.7.7
  chlorophyllide a + oxidized 2[4Fe-4S]-[ferredoxin] + 2 ADP + 2 phosphate = protochlorophyllide a + reduced 2[4Fe-4S]-[ferredoxin] + 2 ATP + 2 H2O [RHEA:28202]
  Cofactors: [4Fe-4S] cluster
  Location: Plastid, chloroplast
